Organism: Homo sapiens
Source: miRTarBase
Content: experimentally tested microRNA to target interactions; genes are those of the organism named

Weak evidence from HITS-CLIP, PMID 19536157 (21):
- STPG1 (sperm tail PG-rich repeat containing 1)
- MTRF1L (mitochondrial translation release factor 1 like)
- TRUB2 (TruB pseudouridine synthase family member 2)
- USF3 (upstream transcription factor family member 3)
- PLXNA2 (plexin A2)
- PHKG2 (phosphorylase kinase catalytic subunit gamma 2)
- KCNK1 (potassium two pore domain channel subfamily K member 1)
- KCNC3 (potassium voltage-gated channel subfamily C member 3)
- CBX5 (chromobox 5)
- PIAS2 (protein inhibitor of activated STAT 2)
- PSME3 (proteasome activator subunit 3)
- MSH3 (mutS homolog 3)
- MT1A (metallothionein 1A)
- POLR2E (RNA polymerase II, I and III subunit E)
- RNPEPL1 (arginyl aminopeptidase like 1)
- TMPRSS6 (transmembrane serine protease 6)
- DSTYK (dual serine/threonine and tyrosine protein kinase)
- MPPED1 (metallophosphoesterase domain containing 1)
- STON2 (stonin 2)
- CDT1 (chromatin licensing and DNA replication factor 1)
- SPRED3 (sprouty related EVH1 domain containing 3)

Weak evidence from HITS-CLIP, PMID 23313552 (24):
- MOG (myelin oligodendrocyte glycoprotein)
- ATL2 (atlastin GTPase 2)
- ANGPTL3 (angiopoietin like 3)
- FAM151B (family with sequence similarity 151 member B)
- C20orf144 (chromosome 20 open reading frame 144)
- AGMAT (agmatinase (putative))
- MCF2L2 (MCF.2 cell line derived transforming sequence-like 2)
- EXOSC2 (exosome component 2)
- CFAP107 (cilia and flagella associated protein 107)
- SAR1A (secretion associated Ras related GTPase 1A)
- PARD3 (par-3 family cell polarity regulator)
- DAND5 (DAN domain BMP antagonist family member 5)
- MTO1 (mitochondrial tRNA translation optimization 1)
- LAX1 (lymphocyte transmembrane adaptor 1)
- CDC73 (cell division cycle 73)
- NCKAP1 (NCK associated protein 1)
- CNDP1 (carnosine dipeptidase 1)
- FITM2 (fat storage inducing transmembrane protein 2)
- TPGS1 (tubulin polyglutamylase complex subunit 1)
- TGFBR1 (transforming growth factor beta receptor 1)
- PSMB9 (proteasome 20S subunit beta 9)
- C3orf70 (chromosome 3 open reading frame 70)
- TMEM184C (transmembrane protein 184C)
- ZBTB8B (zinc finger and BTB domain containing 8B)

Weak evidence from HITS-CLIP, PMID 23706177 (7):
A1BG, CA6, PARD6B, PSMD9, SLC33A1, TIMM10B, XIAP

Weak evidence from HITS-CLIP, PMID 23824327 (107):
TMEM181 ABHD2 ZNF610 NEK9 PGK1 EHD4 VTA1 IFT38 ZNF626 PHAX ZNF347 ZNF333 OGFOD1 SMAGP ALDH5A1 TIMM29 GSR NAV1 MED28 METTL8 SLC10A6 TRIM65 APTX CSNK1E ACAP2
GGPS1 ZNF785 LETM2 HES2 JAK3 FAM229B LACTB RBL1 SENP8 TMEM65 CCT4 PI4K2B ADK ARL10 GJD3 USP1 SNRPD1 QTMAN PNPLA3 TACR2 EMC3 IGSF6 BDP1 SSBP2 SMIM15
ALG1 DIS3L CAVIN4 CCNG1 POC1A CRKL KDM2B NDUFB5 RELCH PRKAR2A SYK ASB8 SLC1A5 SLC4A4 HPSE IKZF3 NFKBID AS3MT ANO7 CBS DHTKD1 CABP4 PRPSAP1 GDE1 RNF170
RNASEH2B PURB E2F2 OXA1L METTL14 ZBTB16 USP49 SCRG1 ZNF488 SSR1 PSME3IP1 XRCC2 SVOP FBXO47 VSIG1 MRPS16 FAM227A MSANTD3 STX1B OCIAD2 TBC1D24 COX18 FKBP5 SHROOM4 TNFRSF13B
LILRA2 C6orf132 NPR1 HOXB5 TIMM8A BMPR1A ZSCAN2

Weak evidence from HITS-CLIP, PMID 24906430 (3):
- TANGO2 (transport and golgi organization 2 homolog)
- SPRYD4 (SPRY domain containing 4)
- ANGPT4 (angiopoietin 4)

Weak evidence from HITS-CLIP, PMID 27418678 (7):
- HAUS3 (HAUS augmin like complex subunit 3)
- NCDN (neurochondrin)
- CCDC69 (coiled-coil domain containing 69)
- TSPAN14 (tetraspanin 14)
- TRMT2B (tRNA methyltransferase 2B)
- LETM1 (leucine zipper and EF-hand containing transmembrane protein 1)
- ZNF417 (zinc finger protein 417)

Weak evidence from PAR-CLIP, HITS-CLIP, PMID 21572407 (1):
- F2 (coagulation factor II, thrombin)

Weak evidence from PAR-CLIP, PMID 20371350 (4):
- CERS1 (ceramide synthase 1)
- TLCD2 (TLC domain containing 2)
- CDCP1 (CUB domain containing protein 1)
- AGO2 (argonaute RISC catalytic component 2)

Weak evidence from PAR-CLIP, PMID 21572407 (23):
- ALOX15 (arachidonate 15-lipoxygenase)
- BAG1 (BAG cochaperone 1)
- CNKSR3 (CNKSR family member 3)
- COX6B1 (cytochrome c oxidase subunit 6B1)
- DNAJC28 (DnaJ heat shock protein family (Hsp40) member C28)
- G3BP1 (G3BP stress granule assembly factor 1)
- GABPB1 (GA binding protein transcription factor subunit beta 1)
- PLIN5 (perilipin 5)
- PRRG4 (proline rich and Gla domain 4)
- PTK6 (protein tyrosine kinase 6)
- RAB3D (RAB3D, member RAS oncogene family)
- RGS17 (regulator of G protein signaling 17)
- SACK1F (scaffolding CK1 anchoring protein F)
- SAMD5 (sterile alpha motif domain containing 5)
- SERPING1 (serpin family G member 1)
- SLC71A3P (solute carrier family 71 member 3, pseudogene)
- SMARCA5 (SNF2 related chromatin remodeling ATPase 5)
- SRSF9 (serine and arginine rich splicing factor 9)
- TNRC18P2 (trinucleotide repeat containing 18 pseudogene 2)
- ZBTB24 (zinc finger and BTB domain containing 24)
- ZNF280B (zinc finger protein 280B)
- ZNF695 (zinc finger protein 695)
- ZNF766 (zinc finger protein 766)

Weak evidence from PAR-CLIP, PMID 22012620 (3):
- DNAAF3 (dynein axonemal assembly factor 3)
- S100A2 (S100 calcium binding protein A2)
- NOM1 (nucleolar protein with MIF4G domain 1)

Weak evidence from PAR-CLIP, PMID 22100165 (4):
CLPX HIP1 PLCXD2 FAM168A

Weak evidence from PAR-CLIP, PMID 22291592 (1):
TXNDC16

Weak evidence from PAR-CLIP, PMID 23446348 (11):
- ONECUT3 (one cut homeobox 3)
- CNTN4 (contactin 4)
- CRLF3 (cytokine receptor like factor 3)
- PIK3R1 (phosphoinositide-3-kinase regulatory subunit 1)
- FEM1B (fem-1 homolog B)
- KCNMB1 (potassium calcium-activated channel subfamily M regulatory beta subunit 1)
- MAGI3 (membrane associated guanylate kinase, WW and PDZ domain containing 3)
- TFPI (tissue factor pathway inhibitor)
- CLEC4E (C-type lectin domain family 4 member E)
- DMKN (dermokine)
- CEP97 (centrosomal protein 97)

Weak evidence from PAR-CLIP, PMID 23592263 (22):
- PRRT2 (proline rich transmembrane protein 2)
- BICDL1 (BICD family like cargo adaptor 1)
- PITPNM3 (PITPNM family member 3)
- KHSRP (KH-type splicing regulatory protein)
- LRRC58 (leucine rich repeat containing 58)
- CALR (calreticulin)
- CHAC1 (ChaC glutathione specific gamma-glutamylcyclotransferase 1)
- HIC2 (HIC ZBTB transcriptional repressor 2)
- MRPS17 (mitochondrial ribosomal protein S17)
- EEPD1 (endonuclease/exonuclease/phosphatase family domain containing 1)
- TRIP10 (thyroid hormone receptor interactor 10)
- VMA22 (vacuolar ATPase assembly factor VMA22)
- LYRM4 (LYR motif containing 4)
- AMOTL2 (angiomotin like 2)
- TNPO2 (transportin 2)
- BTF3L4 (basic transcription factor 3 like 4)
- CTNS (cystinosin, lysosomal cystine transporter)
- ATXN7L3 (ataxin 7 like 3)
- SLC16A1 (solute carrier family 16 member 1)
- SCARF2 (scavenger receptor class F member 2)
- PRX (periaxin)
- TRIM44 (TRIM family member 44)

Weak evidence from PAR-CLIP, PMID 24398324 (1):
- PTGR3 (prostaglandin reductase 3)

Weak evidence from PAR-CLIP, PMID 26701625 (23):
- AMD1 (adenosylmethionine decarboxylase 1)
- ANP32B (acidic nuclear phosphoprotein 32 family member B)
- DAZAP1 (DAZ associated protein 1)
- FBRS (fibrosin)
- FBXW8 (F-box and WD repeat domain containing 8)
- GPAT4 (glycerol-3-phosphate acyltransferase 4)
- GPR107 (G protein-coupled receptor 107)
- KLC2 (kinesin light chain 2)
- LDLR (low density lipoprotein receptor)
- LMNB2 (lamin B2)
- MON2 (MON2 regulator of endosome-to-Golgi trafficking)
- MTX3 (metaxin 3)
- NFIC (nuclear factor I C)
- NTSR1 (neurotensin receptor 1)
- ODAPH (odontogenesis associated phosphoprotein)
- PGAM1 (phosphoglycerate mutase 1)
- S100A16 (S100 calcium binding protein A16)
- SCAMP4 (secretory carrier membrane protein 4)
- SLC43A2 (solute carrier family 43 member 2)
- SUSD6 (sushi domain containing 6)
- TMEM120B (transmembrane protein 120B)
- ZNF175 (zinc finger protein 175)
- ZNF317 (zinc finger protein 317)

Weak evidence from PAR-CLIP, PMID 27292025 (43):
- AOPEP (aminopeptidase O (putative))
- ZNF641 (zinc finger protein 641)
- SLC30A4 (solute carrier family 30 member 4)
- ZNF555 (zinc finger protein 555)
- PSENEN (presenilin enhancer, gamma-secretase subunit)
- TUFT1 (tuftelin 1)
- RTCB (RNA 2',3'-cyclic phosphate and 5'-OH ligase)
- DNAJC22 (DnaJ heat shock protein family (Hsp40) member C22)
- HMGN2 (high mobility group nucleosomal binding domain 2)
- EXPH5 (exophilin 5)
- ZNF157 (zinc finger protein 157)
- AQP6 (aquaporin 6)
- KDSR (3-ketodihydrosphingosine reductase)
- RABGAP1L (RAB GTPase activating protein 1 like)
- SALL4 (spalt like transcription factor 4)
- GJC1 (gap junction protein gamma 1)
- VPS53 (VPS53 subunit of GARP complex)
- ZNF716 (zinc finger protein 716)
- FCRL2 (Fc receptor like 2)
- MBD3 (methyl-CpG binding domain protein 3)
- IL17RB (interleukin 17 receptor B)
- CCL16 (C-C motif chemokine ligand 16)
- PPIL4 (peptidylprolyl isomerase like 4)
- GABPB2 (GA binding protein transcription factor subunit beta 2)
- RILPL1 (Rab interacting lysosomal protein like 1)
- COL9A2 (collagen type IX alpha 2 chain)
- SASH1 (SAM and SH3 domain containing 1)
- PPM1K (protein phosphatase, Mg2+/Mn2+ dependent 1K)
- STK32A (serine/threonine kinase 32A)
- GAN (gigaxonin)
- FYTTD1 (forty-two-three domain containing 1)
- HARBI1 (harbinger transposase derived 1)
- SHOC2 (SHOC2 leucine rich repeat scaffold protein)
- TPRG1L (tumor protein p63 regulated 1 like)
- GNL3L (G protein nucleolar 3 like)
- STEAP2 (STEAP2 metalloreductase)
- LMAN2L (lectin, mannose binding 2 like)
- SOCS5 (suppressor of cytokine signaling 5)
- NR2F6 (nuclear receptor subfamily 2 group F member 6)
- SSTR2 (somatostatin receptor 2)
- TERF2 (telomeric repeat binding factor 2)
- CLDN16 (claudin 16)
- IRAK2 (interleukin 1 receptor associated kinase 2)

microRNA: hsa-miR-6742-3p
